Organism: Homo sapiens
Source: CollecTRI2
Regulator class: DNA-binding transcription factor
Content: signed links from curated resources and from text mining of abstracts (ExTRI2); counts in brackets are statements of an increase or a decrease

Activated targets (69):
- ABCA1 (ATP binding cassette subfamily A member 1): ExTRI2, TRRUST, TFactS, GOA, GEREDB, DoRothEA_A (50 up, 2 down); PMID 16141411, 19258656, 16825483, 15831500, 16644917, 27460841, 17166844, 29695588 and 42 more
- ABCA13 (ATP binding cassette subfamily A member 13): ExTRI2; PMID 15539622
- ABCG1 (ATP binding cassette subfamily G member 1): ExTRI2, TRRUST, TFactS, GEREDB, DoRothEA_A (20 up, 0 down); PMID 16141411, 19258656, 15831500, 29695588, 11149950, 17166844, 19531574, 27026705 and 13 more
- ABCG4 (ATP binding cassette subfamily G member 4): TRRUST; PMID 16141411
- ABCG5 (ATP binding cassette subfamily G member 5): ExTRI2, TFactS (2 up, 0 down); PMID 19258656, 11901146, 18840761
- ABCG8 (ATP binding cassette subfamily G member 8): ExTRI2, TFactS; PMID 19258656, 32814418, 11901146
- ACSL3 (acyl-CoA synthetase long chain family member 3): GOA
- ALOX15 (arachidonate 15-lipoxygenase): ExTRI2; PMID 33177619
- APOE (apolipoprotein E): ExTRI2, TFactS, GEREDB (5 up, 1 down); PMID 19258656, 11149950, 24581497, 18081155, 31301160, 32814418, 24036496, 17073762 and 1 more
- AQP1 (aquaporin 1 (Colton blood group)): ExTRI2, GEREDB (4 up, 1 down); PMID 18806227, 22323586, 34259574
- AQP2 (aquaporin 2): ExTRI2 (7 up, 0 down); PMID 28052875
- ARG2 (arginase 2): ExTRI2; PMID 27406916
- ATF4 (activating transcription factor 4): ExTRI2 (2 up, 0 down); PMID 31210377
- AVP (arginine vasopressin): ExTRI2; PMID 22323586
- AXL (AXL receptor tyrosine kinase): ExTRI2; PMID 31301160
- BHLHE40 (basic helix-loop-helix family member e40): TFactS, SIGNOR, DoRothEA_A (4 up, 0 down); PMID 19032342
- CCR7 (C-C motif chemokine receptor 7): ExTRI2 (2 up, 0 down); PMID 21041949
- CD36 (CD36 molecule (CD36 blood group)): TFactS; PMID 19258656
- CDKN1A (cyclin dependent kinase inhibitor 1A): ExTRI2; PMID 28969053
- CDKN1B (cyclin dependent kinase inhibitor 1B): ExTRI2; PMID 28969053
- CETP (cholesteryl ester transfer protein): ExTRI2, GEREDB (2 up, 1 down); PMID 20494359, 10683381, 27622732
- CH25H (cholesterol 25-hydroxylase): ExTRI2; PMID 29298812
- CLEC7A (C-type lectin domain containing 7A): ExTRI2; PMID 31301160
- CNBP (CCHC-type zinc finger nucleic acid binding protein): ExTRI2; PMID 15548517
- CPT1A (carnitine palmitoyltransferase 1A): ExTRI2; PMID 18566121
- CXCL8 (C-X-C motif chemokine ligand 8): ExTRI2; PMID 33609028
- CYP7A1 (cytochrome P450 family 7 subfamily A member 1): ExTRI2, TFactS, GOA (2 up, 0 down); PMID 12917410, 9013544, 36836631
- DHCR24 (24-dehydrocholesterol reductase): ExTRI2 (2 up, 0 down); PMID 18815215
- ELOVL5 (ELOVL fatty acid elongase 5): ExTRI2 (4 up, 0 down); PMID 19136075
- FABP7 (fatty acid binding protein 7): ExTRI2; PMID 24662373
- FASN (fatty acid synthase): ExTRI2 (5 up, 0 down); PMID 28624275, 19105208, 11287605, 21219878
- GCK (glucokinase): ExTRI2, GEREDB; PMID 16644917
- GLI1 (GLI family zinc finger 1): ExTRI2; PMID 29208033
- GLUL (glutamate-ammonia ligase): ExTRI2; PMID 35623301
- IFNG (interferon gamma): ExTRI2 (3 up, 0 down); PMID 24438183
- IL7R (interleukin 7 receptor): ExTRI2 (2 up, 0 down); PMID 32963358
- INS (insulin): ExTRI2, GEREDB (2 up, 0 down); PMID 16644917, 17626048
- INSIG2 (insulin induced gene 2): TFactS; PMID 15637161
- KLK3 (kallikrein related peptidase 3): ExTRI2; PMID 25560459
- LGALS4 (galectin 4): ExTRI2; PMID 27283790
- LPL (lipoprotein lipase): ExTRI2 (2 up, 0 down); PMID 11562371
- LRP8 (LDL receptor related protein 8): ExTRI2; PMID 20566868
- MAP1LC3A (microtubule associated protein 1 light chain 3 alpha): ExTRI2; PMID 36063487
- MBP (myelin basic protein): ExTRI2; PMID 26940358
- MLXIPL (MLX interacting protein like): ExTRI2 (3 up, 0 down); PMID 17107947, 25724563
- NOS3 (nitric oxide synthase 3): ExTRI2; PMID 23867501
- NOTCH1 (notch receptor 1): ExTRI2; PMID 29507213
- NR1H3 (nuclear receptor subfamily 1 group H member 3): ExTRI2 (3 up, 1 down); PMID 27598782, 22052915, 15292368, 28760679
- PDK4 (pyruvate dehydrogenase kinase 4): ExTRI2; PMID 18566121
- PDX1 (pancreatic and duodenal homeobox 1): ExTRI2, GEREDB (3 up, 0 down); PMID 16644917
- PLA2G2A (phospholipase A2 group IIA): ExTRI2 (2 up, 0 down); PMID 19250336
- PLP1 (proteolipid protein 1): ExTRI2; PMID 26940358
- PLTP (phospholipid transfer protein): ExTRI2, TFactS (4 up, 0 down); PMID 19258656, 12612088
- POU3F2 (POU class 3 homeobox 2): ExTRI2; PMID 18768805
- PPARA (peroxisome proliferator activated receptor alpha): ExTRI2 (3 up, 0 down); PMID 18566121
- RBFOX3 (RNA binding fox-1 homolog 3): ExTRI2; PMID 18768805
- SCARB1 (scavenger receptor class B member 1): ExTRI2, GEREDB (3 up, 1 down); PMID 12470667, 14967816
- SCD (stearoyl-CoA desaturase): ExTRI2, TFactS (7 up, 0 down); PMID 19066317, 36336695, 23945440, 19787047, 17589797, 15548517
- SLC2A2 (solute carrier family 2 member 2): ExTRI2, GEREDB (3 up, 0 down); PMID 16644917
- SLC2A4 (solute carrier family 2 member 4): ExTRI2 (3 up, 1 down); PMID 21173252, 12970362, 17717069
- SMO (smoothened, frizzled class receptor): ExTRI2; PMID 29208033
- SNCA (synuclein alpha): ExTRI2; PMID 21951066
- SOCS3 (suppressor of cytokine signaling 3): ExTRI2 (3 up, 0 down); PMID 28969053
- SREBF1 (sterol regulatory element binding transcription factor 1): ExTRI2, TFactS, GOA, IntAct, GEREDB, NTNU Curated, DoRothEA_A (24 up, 0 down); PMID 19258656, 16825483, 26120082, 16644917, 11287605, 28624275, 19878653, 17107947 and 13 more
- SULT1C4 (sulfotransferase family 1C member 4): NTNU Curated; PMID 24335393
- THRSP (thyroid hormone responsive): ExTRI2 (2 up, 0 down); PMID 23348573, 14703507, 32814418
- TREM2 (triggering receptor expressed on myeloid cells 2): ExTRI2; PMID 31301160
- TYROBP (transmembrane immune signaling adaptor TYROBP): ExTRI2; PMID 31301160
- VEGFA (vascular endothelial growth factor A): ExTRI2, NTNU Curated (2 up, 0 down); PMID 14699103

Repressed targets (42):
- ACAN (aggrecan): ExTRI2; PMID 20133709
- APOA1 (apolipoprotein A1): ExTRI2 (1 up, 1 down); PMID 27404023, 29442267, 26813964
- APP (amyloid beta precursor protein): ExTRI2 (1 up, 4 down); PMID 35792710, 27154582, 18597895, 25613943
- AQP8 (aquaporin 8): ExTRI2; PMID 34259574
- BACE1 (beta-secretase 1): ExTRI2; PMID 25613943
- BMP4 (bone morphogenetic protein 4): ExTRI2; PMID 30338932
- CALCA (calcitonin related polypeptide alpha): ExTRI2; PMID 26846362
- CCND1 (cyclin D1): ExTRI2 (0 up, 2 down); PMID 28969053, 21398609
- CFTR (CF transmembrane conductance regulator): ExTRI2; PMID 34259574
- CTNNB1 (catenin beta 1): ExTRI2; PMID 18983830
- CYP7B1 (cytochrome P450 family 7 subfamily B member 1): TFactS; PMID 18055760
- ENHO (energy homeostasis associated): TFactS; PMID 19041763
- F3 (coagulation factor III, tissue factor): ExTRI2, NTNU Curated (0 up, 2 down); PMID 15752369
- FBP1 (fructose-bisphosphatase 1): TFactS; PMID 19258656
- FDFT1 (farnesyl-diphosphate farnesyltransferase 1): ExTRI2; PMID 11238557
- FDPS (farnesyl diphosphate synthase): ExTRI2; PMID 11238557
- FGF21 (fibroblast growth factor 21): ExTRI2, NTNU Curated (0 up, 5 down); PMID 23073827
- FOS (Fos proto-oncogene, AP-1 transcription factor subunit): ExTRI2; PMID 37985842
- FOXM1 (forkhead box M1): ExTRI2, NTNU Curated; PMID 23812424
- G6PC1 (glucose-6-phosphatase catalytic subunit 1): TFactS, GEREDB (0 up, 2 down); PMID 19258656, 16256938
- GNAT1 (G protein subunit alpha transducin 1): ExTRI2; PMID 20566868
- HDAC5 (histone deacetylase 5): ExTRI2; PMID 31255170
- HMGCR (3-hydroxy-3-methylglutaryl-CoA reductase): ExTRI2 (1 up, 1 down); PMID 11238557, 17337267
- HSD17B13 (hydroxysteroid 17-beta dehydrogenase 13): ExTRI2 (1 up, 1 down); PMID 28270440
- IL1B (interleukin 1 beta): ExTRI2 (0 up, 2 down); PMID 21103366, 26846362
- IL6 (interleukin 6): ExTRI2; PMID 20138879
- LIPE (lipase E, hormone sensitive type): ExTRI2; PMID 24368671
- MMP7 (matrix metallopeptidase 7): ExTRI2; PMID 30338932
- MMP9 (matrix metallopeptidase 9): ExTRI2 (0 up, 4 down); PMID 28704236, 12531895, 27021877
- MYC (MYC proto-oncogene, bHLH transcription factor): ExTRI2; PMID 30338932
- NDUFV1 (NADH:ubiquinone oxidoreductase core subunit V1): ExTRI2 (0 up, 2 down); PMID 33862368
- PCK2 (phosphoenolpyruvate carboxykinase 2, mitochondrial): TFactS; PMID 19258656
- PNPLA2 (patatin like domain 2, triacylglycerol lipase): ExTRI2; PMID 24368671
- POMC (proopiomelanocortin): ExTRI2; PMID 21356276
- SKP2 (S-phase kinase associated protein 2): ExTRI2; PMID 27071658
- SMAD4 (SMAD family member 4): ExTRI2; PMID 24662373
- TCF7 (transcription factor 7): ExTRI2 (0 up, 2 down); PMID 36802434
- TFF2 (trefoil factor 2): ExTRI2; PMID 26846362
- TH (tyrosine hydroxylase): ExTRI2; PMID 21951066
- TNF (tumor necrosis factor): ExTRI2 (0 up, 3 down); PMID 19295476, 26846362
- UCP3 (uncoupling protein 3): ExTRI2; PMID 15591022
- VIP (vasoactive intestinal peptide): ExTRI2; PMID 34259574

Targets with no sign in the literature, given a positive sign by the database's default rules (19):
- APOC1 (apolipoprotein C1): ExTRI2; PMID 32814418
- APOC2 (apolipoprotein C2): ExTRI2; PMID 32814418
- APOD (apolipoprotein D): ExTRI2; PMID 14703507
- ARG1 (arginase 1): ExTRI2; PMID 37150500
- C3 (complement C3): NTNU Curated; PMID 22194611
- HK1 (hexokinase 1): IntAct; PMID 26120082
- MMP12 (matrix metallopeptidase 12): ExTRI2; PMID 12531895
- MMP13 (matrix metallopeptidase 13): ExTRI2; PMID 12531895
- MYLIP (myosin regulatory light chain interacting protein): ExTRI2; PMID 27598782
- NPC1L1 (NPC1 like intracellular cholesterol transporter 1): ExTRI2; PMID 22329358
- NRG1 (neuregulin 1): ExTRI2; PMID 32286429
- PCK1 (phosphoenolpyruvate carboxykinase 1): ExTRI2; PMID 21123945
- PFKFB1 (6-phosphofructo-2-kinase/fructose-2,6-biphosphatase 1): IntAct; PMID 26120082
- PTH (parathyroid hormone): NTNU Curated; PMID 16469771
- RND3 (Rho family GTPase 3): ExTRI2; PMID 36438502
- SFTPA1 (surfactant protein A1): ExTRI2; PMID 21219878
- SIRT1 (sirtuin 1): ExTRI2; PMID 32286000
- STAR (steroidogenic acute regulatory protein): ExTRI2; PMID 16823488, 17073762
- UGT1A1 (UDP glucuronosyltransferase family 1 member A1): ExTRI2; PMID 31980500

Regulator: NR1H2 (nuclear receptor subfamily 1 group H member 2)
